Pathway: gluconeogenesis
Organism: Buchnera aphidicola subsp. Schizaphis graminum (strain Sg)

Class: Carbohydrate biosynthesis

Member: Glucose-6-phosphate isomerase, gene pgi (BUsg_553), UniProt Q8K910, EC 5.3.1.9
  alpha-D-glucose 6-phosphate = beta-D-fructose 6-phosphate [RHEA:11816]
  Location: Cytoplasm
  Function: Catalyzes the reversible isomerization of glucose-6-phosphate to fructose-6-phosphate.
  Evidence for the pathway: by sequence model
Member: Triosephosphate isomerase, gene tpiA (BUsg_297), UniProt Q59179, EC 5.3.1.1
  D-glyceraldehyde 3-phosphate = dihydroxyacetone phosphate [RHEA:18585]
  Location: Cytoplasm
  Function: Involved in the gluconeogenesis. Catalyzes stereospecifically the conversion of dihydroxyacetone phosphate (DHAP) to D-glyceraldehyde-3-phosphate (G3P).
  Evidence for the pathway: by sequence model
